Normal and Cancer-Related Functions of the p160 Steroid Receptor Coactivator (SRC) Family
Normal and Cancer-Related Functions of the p160 Steroid Receptor Coactivator (SRC) Family. Jianming Xu, et al. Nat Rev Cancer. ;9(9):615-630. PMC2908510, F3

Extracellular signals and their signaling pathways cause posttranslational modifications of SRCs, which regulate the cellular concentrations, activities and specificities of SRCs. In general, SRCs enhance steroid receptor functions and facilitate hormonal promotion of breast, prostate and ovarian cancers. Specifically, SRC-1 enhances Ets-2-mediated HER2 expression and PEA3-mediated Twist expression and upregulates CSF-1 expression to promote breast tumor cell migration, invasion and metastasis. MOZ and SRC-2 fusion gene causes AML (acute myeloid leukemia). SRC-3 upregulates its own expression through serving as a coactivator for E2F1 and SP1. The overexpressed SRC-3 enhances PEA3 and AP-1 mediated MMP expression to promote breast and prostate tumor cell metastasis. SRC-3 also enhances E2F1-mediated cell cycle progression and Gab2 expression that activates Akt. In addition, SRC-3 upregulates IGF-I, IRS-1 and IRS-2 to promote the IGF-I signaling pathway and to activate EGFR and ERBB2 to enhance Akt and MAPK activities, resulting in hyperactivation of Akt and MAPK which contribute to cancer cell proliferation, growth, survival, migration, invasion and metastasis.

Text mining of the figure suggests these Homo sapiens genes: AR, EGFR, ERBB2, IGF1, GAB2, IRS1
